Arsenites
organism not stated, Comparative Toxicogenomics Database, MeSH D018053

Interactions in context:
- [[GAPDH protein co-treated with Glutathione] results in increased reduction of Arsenates] which results in increased chemical synthesis of Arsenites (PMID 16322075)
- [PNP protein co-treated with dihydrolipoic acid co-treated with Inosine] results in increased chemical synthesis of Arsenites (PMID 12730608)
- [PNP protein co-treated with Dithiothreitol co-treated with Inosine] results in increased chemical synthesis of Arsenites (PMID 12730608)
